Ubiquitin E3 ligase (VHL, TCEB1, TCEB2, CUL2)

Organism: Homo sapiens

Subunits:
Cullin-2 (CUL2, UniProt Q13617). Core component of multiple cullin-RING-based ECS (ElonginB/C-CUL2/5-SOCS-box protein) E3 ubiquitin-protein ligase complexes, which mediate the ubiquitination of target proteins. May serve as a rigid scaffold in the complex and may contribute to catalysis through positioning of the substrate and the ubiquitin-conjugating enzyme. The E3 ubiquitin-protein ligase activity of the complex is dependent on the neddylation of the cullin subunit and is inhibited by the association of the deneddylated cullin subunit with TIP120A/CAND1 (By similarity). The functional specificity of the ECS complex depends on the substrate recognition component. ECS(VHL) mediates the ubiquitination of hypoxia-inducible factor (HIF).
Transcription elongation factor B polypeptide 1 (TCEB1, UniProt Q15369). SIII, also known as elongin, is a general transcription elongation factor that increases the RNA polymerase II transcription elongation past template-encoded arresting sites. Subunit A is transcriptionally active and its transcription activity is strongly enhanced by binding to the dimeric complex of the SIII regulatory subunits B and C (elongin BC complex).
Transcription elongation factor B polypeptide 2 (TCEB2, UniProt Q15370). SIII, also known as elongin, is a general transcription elongation factor that increases the RNA polymerase II transcription elongation past template-encoded arresting sites. Subunit A is transcriptionally active and its transcription activity is strongly enhanced by binding to the dimeric complex of the SIII regulatory subunits B and C (elongin BC complex).
Von Hippel-Lindau disease tumor suppressor (VHL, UniProt P40337). Involved in the ubiquitination and subsequent proteasomal degradation via the von Hippel-Lindau ubiquitination complex. Seems to act as target recruitment subunit in the E3 ubiquitin ligase complex and recruits hydroxylated hypoxia-inducible factor (HIF) under normoxic conditions. Involved in transcriptional repression through interaction with HIF1A, HIF1AN and histone deacetylases. Ubiquitinates, in an oxygen-responsive manner, ADRB2.